Protein: Csf3r (colony stimulating factor 3 receptor)
Species: Mus musculus
Database: PhosphoSitePlus regulatory sites
Protein type: Membrane protein, integral; Receptor, cytokine
UniProt: P40223

Modified sites with a known effect (5):
- Y728 phosphorylation: LPALVQAyVLQGDPR | function: activity, induced; molecular association, regulation | process: cell differentiation, altered; transcription, induced; signaling pathway regulation | note: Receptors mutant for Y728 or Y753 could neither transduce growth-inhibitory signals nor induce the neutrophil-specific myeloperoxidase (MPO) gene. A Y728 mutant did not induce morphological changes in cells.; STAT3 activation; regulates ERK1/2 pathway | PMID 29572350; 30679703; 7489718
- Y753 phosphorylation: RTGDQVLyGQVLESP | function: activity, induced | note: Receptors mutant for Y728 or Y753 could neither transduce growth-inhibitory signals nor induce the neutrophil-specific myeloperoxidase (MPO) gene. | PMID 7489718
- Y768 phosphorylation: TSPGVMQyIRSDSTQ | function: activity, induced; molecular association, regulation | note: STAT3 activation | PMID 29572350
- K786 ubiquitylation: GGPTPSPkSYENIWF | process: carcinogenesis, inhibited; cell growth, induced; transcription, induced; signaling pathway regulation | PMID 18923646; 18931787
- Y788 phosphorylation: PTPSPKSyENIWFHS | function: activity, induced; phosphorylation | note: JNK activation and SHC phosphorylation; Mutation of Y788 abolished the ability of the receptor to stimulate tyrosine phosphorylation of a cellular protein with an Mr of 54 kDa. | PMID 7489718; 9032244
